Reaction: viridicatin + H(+) + methyl isocyanate = (-)-cyclopenine
Mass and charge balanced.
Compounds:
- viridicatin (MNXM1100494; chebi:193553), C15H10NO2, charge -1, SMILES O=C1NC2=C(C=CC=C2)C(C2=CC=CC=C2)=C1[O-]
- H(+) (MNXM1; mnx:PROTON), H, charge 1, SMILES [H+]
- methyl isocyanate (MNXM61764; chebi:59059), C2H3NO, charge 0, SMILES CN=C=O
- (-)-cyclopenine (MNXM163930; chebi:193522), C17H14N2O3, charge 0, SMILES CN1C(=O)C2=CC=CC=C2NC(=O)[C@]12O[C@@H]2C1=CC=CC=C1

The same reaction in each source database:
- KEGG: (-)-Cyclopenine <=> Viridicatin + Methyl isocyanate
- MetaCyc: (-)-cyclopenine => viridicatin + methyl isocyanate + H+
- Rhea: (-)-cyclopenine = viridicatin + methyl isocyanate + H(+)
- ModelSEED: (-)-cyclopenin = H+ + 2,3-dihydroxy-4-phenylquinoline + methyl isocyanate

Names: (-)-cyclopenine methyl-isocyanate lyase (viridicatin-forming); cyclopenase
EC numbers: 4.1.99.27 (cyclopenase)
Source identifiers: KEGG R13135, MetaCyc RXN-16978, Rhea 73415, ModelSEED rxn41357
MetaNetX MNXR120551
